ESR1: innate immunity interactions
Curated in InnateDB. Organism: Homo sapiens.

- ESR1 physically associates with FGFR2 gene (physical association; FGFR2 DNA). chromatin immunoprecipitation assay, epithelial cell, breast adenocarcinoma cell line, PMID 24290378
- ESR1 physically associates with GREB1 promoter (physical association; GREB1 DNA). chromatin immunoprecipitation assay, epithelial cell, breast adenocarcinoma cell line, PMID 24290378